# KCNAB2
Organism: Homo sapiens

Complexes listed under this subunit:
- HT_DM_Cluster476: KCNAB3, CD36, KCNAB2, KCNAB1 [Compleat; PMID 22036573]
- Potassium channel complex (KCNA1, KCNA2, KCNAB2): KCNA2, KCNA1, KCNAB2 [CORUM; PMID 11086297]